MNXR147020: alcohol oxidase

Reaction: a primary alcohol + O2 = an aldehyde + H2O2
Not balanced or not checked.
EC numbers: 1.1.3.13 (alcohol oxidase)

The same reaction in each source database:
- MetaCyc ALCOHOL-OXIDASE-RXN: a primary alcohol + dioxygen => hydrogen peroxide + an aldehyde
